EC 4.1.1.17: ornithine decarboxylase (BRENDA) (part 2 of 10)
Reaction: L-ornithine = putrescine + CO2
Function in Homo sapiens: metabolism (ornithine decarboxylase is the rate-limiting enzyme of polyamine synthesis) [Maekitie 2010]; malfunction (ODC inhibition is associated with an abnormal morphology of the actin cytoskeleton during cell spreading and migration. ODC inhibition in endothelial cells results in increased Cdc42 activation) [Kucharzewska 2010]; physiological function (unperturbed ODC activity is a requirement for proper microvessel sprouting ex vivo as well as the migration of primary human endothelial cells) [Kucharzewska 2010]; physiological function (ornithine decarboxylase and sepiapterin reductase physically interact. The resulting heterocomplex is a compact structure, featuring two energetically and structurally equivalent binding modes both in monomer and in dimer conformations. siRNA-mediated knockdown of sepiapterin reductase expression significantly reduces endogenous ornithine decarboxylase enzyme activity in neuroblastoma cells) [Lange 2014]; physiological function (human ornithine decarboxylase paralogue (ODC-like protein, ODCp or ODC paralogue), which has been suggested to function either as mammalian arginine decarboxylase, ADC, or ornithine decarboxylase, ODC, is actually an antizyme inhibitor but not an arginine or ornithine decarboxylase. Human ODCp is devoid of ODC catalytic activity. ODCp acts as a regulator of ODC activity and inhibits its proteasomal degradation. ODCp is degraded by ubiquitination like AZI (AZ inhibitor)) [Kanerva 2008b]; metabolism (ornithine decarboxylase (ODC) degradation is stimulated by Az (antizyme), a polyamine-induced protein, which in turn is regulated by an ODC-related protein termed AzI (Az inhibitor)) [Snapir 2008c]; physiological function (ornithine decarboxylase (ODC) is the first enzyme in the polyamine biosynthesis pathway in mammalian cells) [Snapir 2008c]; metabolism ornithine decarboxylase (ODC) is the rate-limiting enzyme for polyamine biosynthesis [Singh 2018]; physiological function polyamine biosynthesis begins with the production of the biogenic amine, putrescine, which is produced by the enzyme ornithine decarboxylase (ODC1). Ornithine decarboxylase (ODC) is the rate-limiting enzyme for polyamine biosynthesis and restricts M1 macrophage activation in gastrointestinal infections. Ornithine decarboxylase in macrophages exacerbates colitis and promotes colitis-associated colon carcinogenesis by impairing M1 immune responses, role of macrophage ODC in colonic epithelial-driven inflammation, overview. In both dextran sulfate sodium (DSS)-induced colitis and the azoxymethane (AOM)-DSS model of colitis-associated carcinogenesis, myeloid-selective loss of Odc reduces clinical disease and tumorigenesis, and this is linked to increases in the M1 response. Both an epithelial injury model and in associated carcinogenesis, M1 macrophage functions are beneficial, and ODC acts to impair this response [Singh 2018]
Function in Homo sapiens: physiological function (ornithine decarboxylase (ODC) is the rate-limiting enzyme in polyamine biosynthesis and involved in the production of putrescine through the decarboxylation of ornithine. ODC is often overexpressed in cancerous tissues and contributes to cell proliferation and tumor growth through generation of increased polyamines including not only putrescine but also the higher-order polyamines spermidine and spermine. The ODC1 gene is a direct target of MYC and related MYCN and a bona fide oncogene that can transform cells. ODC1 expression in endometrial cancers is associated with shorter time to recurrence and decreased survival) [Kim 2017]; malfunction (disruption of enzyme ODC function by inhibitors renders cells non-viable and causes embryonic lethality) [Wu 2015]; metabolism (ornithine decarboxylase (ODC) catalyzes the first and rate-limiting step of polyamine biosynthesis in humans) [Wu 2015]; structural basis of ornithine decarboxylase inactivation and accelerated degradation by polyamine sensor Antizyme1 [Wu 2015]; physiological function (ornithine decarboxylase (ODC) catalyzes the first and rate-limiting step of polyamine biosynthesis in humans. Polyamines are essential for cell proliferation and are implicated in cellular processes, ranging from DNA replication to apoptosis. Excessive accumulation of polyamines has a cytotoxic effect on cells and elevated level of ODC activity is associated with cancer development. To maintain normal cellular proliferation, regulation of polyamine synthesis is imposed by Antizyme1 (AZ1). The expression of AZ1 is induced by a ribosomal frameshifting mechanism in response to increased intracellular polyamines. AZ1 regulates polyamine homeostasis by inactivating ODC activity and enhancing its degradation. ODC is indispensable because of its central role in polyamine biosynthesis, because the polyamine products play essential roles in normal cell growth and differentiation. The enzyme is degraded by the 26S proteasome. Ornithine decarboxylase inactivation by AZ1 leads to accelerated degradation) [Wu 2015]
Expression in Homo sapiens: up-regulated (ODC mRNA expression is elevated during carcinogenesis) [Grimminger 2010]; no alteration of ODC activity is detected when SH-SY5Y cells are exposed to 835 MHz/DAMPS or 1800 MHz/GSM [Billaudel 2009b]
Localisation in Homo sapiens: cytoplasm variation from mainly cytoplasmic to both cytoplasm and nucleus, regulatory protein antizyme-1 is mainly localized to nuceus [Schipper 2004]; regulatory protein antizyme-1 is involved in nucleocytoplasmic shuttling of enzyme [Schipper 2004]; nucleus both cytoplasm and nucleus, regulatory protein antizyme-1 is mainly localized to nuceus [Schipper 2004]; cytoplasm (prostate of cancer patients) [Young 2006]; perinuclear space (prostate of patients suffering from benign prostatic hyperplasia) [Young 2006]; cytoplasm (altered subcellular localization of ornithine decarboxylase from nucleus to cytosol in Alzheimers disease brain, overview) [Nilsson 2006]; immunohictochemic subcellular analysis of cells, overview [Nilsson 2006]; intracellular [Wu 2008]; cytosol [Liao 2008a, Hsu 2008]
Source tissue in Homo sapiens: colonic mucosa [Hietala 1990]; colorectal adenocarcinoma cell (multiple enzyme forms in tumor cells) [Hietala 1990]; epithelium [Steven 1989]; skin (fluorescent location of ornithine decarboxylase employing derivatives of the specific inhibitor alpha-difluoromethylornithine, location of squamous cell carcinoma cells) [Steven 1989]; Caco-2 cell (colon adenocarcinoma cell, enzyme activity decreases upon addition of L-arginine or L-methionine to growth medium) [Chabanon 2005]; HL-60 cell (human acute myeloid leukemia cell, enzyme activity correlates with myeloid cell differentiation induced by retinoic acid treatment) [Stabellini 2004]; mucosa (Helicobacter pylori-infected gastric mucosa, oral administation of Lactobacillus brevis induces a decrease in gastric enzyme activity and polyamine levels) [Linsalata 2004]; cervix carcinoma cell line [Schipper 2004]; PC-346C cell prostatic carcinoma cell line [Schipper 2004]; prostate gland [Young 2006]; A-549 cell (lung cancer cell line) [Tian 2007]; lung [Tian 2007, Vanisree 2006]; lung cancer cell [Tian 2007, Miao 2007]; the enzyme is increased in cancer cells [Tian 2007]; COLO-357 cell [Shantz 2007]; hepatoma cell [Shantz 2007]; LAN-1 cell (neuroblastoma cell line) [Shantz 2007]; melanoma cell [Shantz 2007]; neuroblastoma cell [Shantz 2007, Hoeytoe 2007, Koomoa 2008, Rounbehler 2009, Geerts 2010]; NMB-7 cell (neuroblastoma cell line) [Shantz 2007]; PANC-1 cell [Shantz 2007]; pancreas [Shantz 2007]; pancreatic cancer cell [Shantz 2007, Miao 2007]; renal cell carcinoma cell [Shantz 2007]; skin [Shantz 2007]; HL-60 cell [Hsu 2006, Liao 2008a, Hsu 2008, Liao 2008b]; brain (post-mortem healthy and Alzheimers disease brains, altered subcellular localization of ornithine decarboxylase in Alzheimers disease brain, overview) [Nilsson 2006]; cerebellum [Nilsson 2006]; hippocampus [Nilsson 2006]; prefrontal cortex [Nilsson 2006]; Purkinje cell [Nilsson 2006]; adenocarcinoma cell [Ma 2007, Grimminger 2010]; colorectal carcinoma cell [Ma 2007]; glioma cell [Levin 2007, Miao 2007, Wu 2008]; heart [Levin 2007]; SH-SY5Y cell [Hoeytoe 2007, Billaudel 2009b]; lung carcinoma cell [Vanisree 2006]; NCI-H82 cell (lung carcinoma cell line) [Vanisree 2006]; A-431 cell (epithelial carcinoma cells) [Saunders 2006]; A-549 cell (lung carcinoma cells) [Saunders 2006]; fibroblast (neonatal foreskin fibroblasts) [Saunders 2006]; HCT-116 cell (colon carcinoma cells) [Saunders 2006]; HeLa cell (cervical carcinoma cells) [Saunders 2006]
Source tissue in Homo sapiens: ODC activity is elevated in tumor cells [Saunders 2006]; NCI-H1299 cell (lung carcinoma cells) [Saunders 2006]; U2-OS cell (osteosarcoma cells) [Saunders 2006]; breast cancer cell [Miao 2007, Deng 2008]; colonic cancer cell [Miao 2007]; gastric gland (ODC expression level is positively correlated with the degree of malignity of gastric mucosa and development of gastric lesions in precancerous and cancerous gastric lesions, overview) [Miao 2007]; gastrinoma cell [Miao 2007]; ODC is overexpressed in a variety of cancer cells [Miao 2007]; prostate cancer cell [Miao 2007]; ODC is expressed in all types of cells [Kanerva 2008a]; breast (epithelial cells) [Deng 2008]; BT-474 cell (breast cancer cell line) [Deng 2008]; MCF-10A cell (breast epithelial cell line) [Deng 2008]; MCF-7 cell (breast cancer cell line) [Deng 2008]; MDA-MB-231 cell (breast cancer cell line) [Deng 2008]; MDA-MB-435 cell (breast cancer cell line) [Deng 2008]; brain [Snapir 2008a]; HEK-293 cell [Snapir 2008a, Snapir 2008b]; testis [Snapir 2008a]; HeLa cell (a cervix cancer cell line) [Svensson 2008]; LS174T cell (a colon carcinoma cell line) [Svensson 2008]; MCF-7 cell (a breast cancer cell line) [Svensson 2008]; PC-3 cell (prostate cancer cell line) [Svensson 2008]; LAN-1 cell a human NB cell line [Koomoa 2008]; LN-229 cell [Wu 2008]; promonocytic leukemia cell [Liao 2008a]; promyelocytic leukemia cell [Liao 2008a, Hsu 2008, Liao 2008b]; U-937 cell [Liao 2008a]; colorectal cancer cell [Zell 2009]; HCT-116 cell [Zell 2009]; HT-29 cell [Zell 2009]; large cell carcinoma cell [Grimminger 2010]; non-small cell lung cancer cell [Grimminger 2010]; squamous cell carcinoma cell [Grimminger 2010]; neuroblastoma cell line (MYCN-2 cell) [Geerts 2010]; HUVEC cell [Kucharzewska 2010]; umbilical vein endothelial cell [Kucharzewska 2010]; colon colonic epithelial cells, the enzyme is expressed in ulcerative colitis and colitis-associated colon carcinogenesis [Singh 2018]; epithelial cell [Singh 2018]; macrophage M1 and M2 macrophages, human colonic macrophages express increased ODC levels in active ulcerative colitis and Crohn's disease, colitis-associated dysplasia, and colitis-associated carcinogenesis [Singh 2018]; ACI-45 cell [Kim 2017]; ECC-1 cell (endometrioid cell) [Kim 2017]; EM E6/E7 TERT1 cell (normal immortalized endometrial epithelial cells) [Kim 2017]; ornithine decarboxylase (ODC) is often overexpressed in cancers and contributes to polyamine-induced cell proliferation. Quantitative real-time PCR enzyme expression analysis in a validation cohort of 60 endometrial cancers, overview [Kim 2017]
Source tissue in Homo sapiens: uterine endometrial cancer cell (ODC1 is highly expressed in endometrial cancers, ncreased expression of ODC1 in late stage and in higher grade cancers) [Kim 2017]; uterine endometrium (ODC1 is highly expressed in endometrial cancers) [Kim 2017]
Post-translational modification in Homo sapiens: supplemental L-methionine or L-arginine induce a marked decrease in enzyme half-life concomitantly with an increase in the activity of enzyme inhibitory protein antizyme [Chabanon 2005]
Variants in Homo sapiens: adenovirus-mediated expression of both antisense ornithine decarboxylase and S-adenosylmethionine decarboxylase in A-549 cells injected into BALB/c nude male mice inhibits lung cancer cell growth in the mouse tumor, overview [Tian 2007]; ODC transgenic rodent models of skin carcinogenesis, phenotypes, overview [Shantz 2007]; positive correlation between the level of ODC mRNA and the staging of tumors in MDA-MB-231 cells expressing an ODC antisense construct. Gene transfection of rAd-ODC/Ex3as markedly down-regulates expression of ODC and cyclin D1, resulting in suppression of proliferation and cell cycle arrest at G0-G1 phase, and the inhibition of colony formation, an anchorage-independent growth pattern, and the migratory ability of MDA-MB-231 cells. rAd-ODC/Ex3as also markedly reduces the concentration of putrescine, but not spermidine or spermine, in MDA-MB-231 cells [Deng 2008]; construction of transgenic mice expressing the human MYCN gene under the control of the rat tyrosine hydroxylase promoter, targeting ornithine decarboxylase impairs development of MYCN-amplified neuroblastoma [Rounbehler 2009]; G316A (the naturally occuring ODC G316A genotype is prognostic for colorectal adenoma recurrence and predicts efficacy of aspirin chemoprevention, genotyping, overview) [Hubner 2008]; overexpression of ODC leads to restored MMP-9 secretion involving stimulation by TNF-alpha, and reduced MMP-9 activity and expression during macrophage-like differentiation [Liao 2008a]; K69A/C360A (site-directed mutagenesis, a dominant negative mutant) [Hsu 2008]; overexpression of ODC prevents apoptosis induced by tumor necrosis factor-alpha and methotrexate. ODC overexpressing cells seem to overcome the G1 arrest and G2/M arrest, caused by VP-16 and TAX, respectively, and keep on the cell cycle rolling. Overexpression of ODC increases the expression of Cyclin A, D, E and Cdk4 and the enzyme activity of Cdk1 and Cdk2 after the treatment of VP-16 and TAX, respectively [Hsu 2008]; ornithine decarboxylase overexpression prevents TNF-alpha- and methotrexate-induced apoptosis via reduction of reactive oxygen species, e.g. in curcumin-induced apoptosis, ODC overexpression prevents cytochrome c release and the activation of caspase-9 and caspase-3 following curcumin treatment, overview [Liao 2008b]; A124R/N125D/Q129D/E136V/V137D/M140E (mutant shows very little resistance to antizyme inhibition) [Liu 2011]; Q119H/A124R/N125D/E136V/V137D/M140E (mutant is moderately resistant to antizyme inhibition) [Liu 2011]
Variants in Homo sapiens: Q119H/A124R/N125D/Q129D/E136V/M140E (mutant shows very little resistance to antizyme inhibition) [Liu 2011]; Q119H/A124R/N125D/Q129D/E136V/V137D (mutant shows very little resistance to antizyme inhibition) [Liu 2011]; Q119H/A124R/N125D/Q129D/E136V/V137D/M140E (mutations introduced to match the Trypanosoma brucei onithine decarboxylase protein sequence. Mutant is less sensitive to antizyme inhibition) [Liu 2011]; Q119H/A124R/N125D/Q129D/V137D/M140E (mutant shows a pattern of inhibition similar to mutant Q119H/A124R/N125D/Q129D/E136V/V137D/M140E) [Liu 2011]; Q119H/A124R/Q129D/E136V/V137D/M140E (mutant is moderately resistant to antizyme inhibition) [Liu 2011]; Q119H/N125D/Q129D/E136V/V137D/M140E (mutant shows a pattern of inhibition similar to mutant Q119H/A124R/N125D/Q129D/E136V/V137D/M140E) [Liu 2011]; Q119H/V137D (mutant is much less sensitive to antizyme inhibition than wild-type, pattern similar to mutant Q119H/A124R/N125D/Q129D/E136V/V137D/M140E) [Liu 2011]; Q119H/V137D/M140E (mutant is much less sensitive to antizyme inhibition than wild-type, pattern similar to mutant Q119H/A124R/N125D/Q129D/E136V/V137D/M140E) [Liu 2011]; ODC paralogue ODCp-overexpressing cells display elevated ODC and polyamine uptake activity as compared with control cells [Snapir 2008c]
Subunits in Homo sapiens: dimer (crystal structure) [Almrud 2000]; dimer (antizyme binds to the monomeric form of ODC, preventing formation of the enzymatically active homodimer, and then targets ODC for degradation) [Shantz 2007]; homodimer (active enzyme form) [Wu 2015]; the interface of the ODC homodimer contains two active sites for the ornithine decarboxylation reaction. Each active site is composed of one pyridoxal 5'-phosphate binding site, made up mainly of the N-terminal domain of one monomer, and one substrate binding site, made up mainly of the C-terminal domain of the second monomer [Wu 2015]
pH optimum in Homo sapiens: 7.1 (assay at) [Hsu 2006, Liao 2008a]; 7.5 (assay at) [Dufe 2007, Snapir 2008b, Svensson 2008, Snapir 2008c]; 7.4 (assay at) [Ma 2007, Hoeytoe 2007, Saunders 2006]; 6.8 (assay at) [Vanisree 2006]; 7.8 (assay at) [Wu 2008]
Temperature optimum in Homo sapiens: 37 °C (assay at) [Hsu 2006, Dufe 2007, Hoeytoe 2007, Saunders 2006, Snapir 2008b, Wu 2008, Liao 2008a, Liao 2008b, Snapir 2008c]
Stability in Homo sapiens: the wild type form of ODC has an extremely short half life of 20-30 min, and its degradation is mediated by antizyme, which binds to the monomeric form of ODC, preventing formation of the enzymatically active homodimer, and then targets ODC for degradation [Shantz 2007]; antizyme 3 stabilize the enzyme [Snapir 2008b]
Crystal structure in Homo sapiens: crystal structure at 2.1 A [Almrud 2000]; purified recombinant His6-tagged enzyme in complex with inhibitor 1-amino-oxy-3-aminopropane or with both inhibitor and cofactor, sitting drop vapour diffusion method, 15C, 6 mg/ml protein in 25 mM HEPES, pH 7.2, 2 mM DTT, 0.5 mM EDTA, 0.02% Brij 35, 1 mM PMSF and 2 mM 1-amino-oxy-3-aminopropane, with or without 0.02 mM pyridoxal 5'-phosphate, mixed with well solution containing 25% v/v PEG 3350, 0.2 M ammonium acetate and 0.1 M Bis-Tris, pH 6.5, 2 days, needle-cluster crystals, single crystals are obtained by using a well solution containing 18% v/v PEG 3350, 0.2 M ammonium acetate, 0.1 M Bis-Tris, pH 6.5, and 3 mg/ml protein concentration, X-ray diffraction structure determination and analysis at 1.9-3.0 A resolution, molecular replacement [Dufe 2007]; purified recombinant enzyme in complex with N-terminally truncated Antizyme1 (AZ1), hanging-drop vapor diffusion method, mixing of 0.001 ml of 7.7 mg/ml ODC-cAZ1 protein complex in 20 mM Tris, pH 8.5, 150 mM NaCl, and 2 mM DTT, with 0.001 ml of reservoir solution containing 0.2 M di-ammonium tartrate and 20% PEG 3350, 15°C, X-ray diffraction structure determination and analysis at 3.20 A resolution [Wu 2015]
Cloning in Homo sapiens: over-expression in transgenic mouse line [Halmekyto 1991]; expression in Escherichia coli [Qu 2003, Liu 2011]; expression of cDNA in CHO cells [Wallstrom 1999]; gene ODC, adenovirus-mediated expression, the virus containing the cytomegalovirus promoter and the green fluorescent protein gene, of both antisense ornithine decarboxylase and S-adenosylmethionine decarboxylase in A-549 cells, quantitative and tissue expression analysis, G1 arrest rate, overview [Tian 2007]; expression of ODC in transgenic mice or rats leading to altered, tumoric skin phenotypes, overview, a single nucleotide polymorphism occurs in intron 1 of the ODC gene, which results in increased ODC expression in response to Myc, expression in NIH-3T3 cells overexpressing eIF4E, alpha-difluoromethylornithine not only inhibits proliferation, but also reverts the transformed phenotype of NIH-3T3 cells overexpressing eIF4E [Shantz 2007]; gene odc, overexpression in HL-60 cells [Hsu 2006]; expression of His6-tagged enzyme in Escherichia coli strain BLR(DE3) [Dufe 2007]; for transient transfection experiments, ODC cDNAs are cloned into the p3xFLAG-CMV-10 vector, transient transfections of COS-7 cells, used in the ODC activity assay, are performed. [Kanerva 2008a]; transfection of breast cancer cells with an adenoviral vector carrying antisense ODC, rAd-ODC/Ex3as, expression analysis [Deng 2008]; expression in transgenic mice expressing the human MYCN gene under the control of the rat tyrosine hydroxylase promoter [Rounbehler 2009]; genotyping [Hubner 2008]; overexpression of ODC, expression analysis, overview [Liao 2008a]; overexpression of ODC in human promyelocytic leukemia HL-60 parental cells [Liao 2008b]; gene ODC1, quantitative real-time PCR enzyme expression analysis [Kim 2017]; gene ODC1, recombinant expression of GST-tagged enzyme in Escherichia coli strain BL21(DE3) [Wu 2015]
Purification in Homo sapiens: recombinant ODC [Qu 2003]; recombinant His6-tagged enzyme from Escherichia coli strain BLR(DE3) by nickel affinity chromatography [Dufe 2007]; recombinant GST-tagged enzyme from Escherichia coli strain BL21(DE3) by two times glutathione affinity chromatography and gel filtration [Wu 2015]
Application in Homo sapiens: medicine (Helicobacter pylori-infected gastric mucosa, oral administation of Lactobacillus brevis induces a decrease in gastric enzyme activity and polyamine levels) [Linsalata 2004]; medicine (assay to quantify enzyme levels in formalin-fixed tumor tissues, semiquantitation of tumor-specific variations of enzyme levels) [Levin 2004]; medicine (enzyme is overexpressed in prostate of patients suffering from benign prostatic hyperplasia and overexpression is also an early event in prostate carcinogenesis. Prostate-specific overexpression of enzyme in transgenic mice is not sufficient to induce carcinogenesis) [Young 2006]; diagnostics (ODC can be useful in gene diagnosis and gene therapy of cancers, since some chemotherapeutic agents aim at reducing ODC expression and show inhibitory effects on cancer cell growth) [Tian 2007]; medicine (ODC can be useful in gene diagnosis and gene therapy of cancers, since some chemotherapeutic agents aim at reducing ODC expression and show inhibitory effects on cancer cell growth) [Tian 2007]; diagnostics (a single nucleotide polymorphism in intron 1 of the ODC gene serves as genetic marker for colon cancer) [Shantz 2007]; drug development (the enzyme ODC is a drug target in human malignancies, such as skin cancer) [Shantz 2007]; pharmacology (the enzyme ODC is possibly useful in chemotherapy of human malignancies, such as skin cancer) [Shantz 2007]; diagnostics (ODC may be used as a good biomarker in the screening and diagnosis of precancerous lesions) [Miao 2007]; drug development (the ODC gene might act as a prognostic factor for breast cancer and it could be a promising therapeutic target for cancer research) [Deng 2008]; medicine (ODC inhibition enhances the anti-tumor effect of antiangiogenesis therapy) [Svensson 2008]; diagnostics (the naturally occuring ODC G316A genotype is prognostic for colorectal adenoma recurrence and predicts efficacy of aspirin chemoprevention) [Hubner 2008]; drug development (the enzyme is a potential anticancer target for inhibitor development) [Wu 2008]; pharmacology (ODC is a target for chemoprevention of apoptosis) [Liao 2008b]; medicine (ODC1 single nucleotide polymorphism may be protective for colon adenoma recurrence and detrimental for survival after colon cancer diagnosis) [Zell 2009]; medicine (low levels of timorous ODC expression are associated with a more aggressive tumor biology) [Grimminger 2010]; medicine (the rs2302615 single nucleotide polymorphism in the ODC gene is not a risk factor for breast cancer) [Brown 2009]
Application in Homo sapiens: medicine (high ODC mRNA expression shows significant correlation with poor survival prognosis in Kaplan-Meier analyses, elevated ODC mRNA expression level correlates with several unfavorable genetic and clinical features in neuroblastoma) [Geerts 2010]; medicine (ornithine decarboxylase and sepiapterin reductase physically interact. In a cohort of 88 human neuroblastoma tumors, high sepiapterin reductase mRNA expression correlates significantly with poor survival prognosis, suggesting an oncogenic role for sepiapterin reductase in neuroblastoma tumorigenesis) [Lange 2014]; diagnostics (ODC1 expression is associated with worse overall survival and increased recurrence in three endometrial cancer gene expression datasets) [Kim 2017]; medicine (ornithine decarboxylase is a therapeutic target for endometrial cancer. Some endometrial cancers appear particularly sensitive to DL-alpha-difluromethylornithine and the polyamine pathway in endometrial cancers in general and specifically those most likely to suffer adverse clinical outcomes can be targeted for effective treatment, chemoprevention or chemoprevention of recurrence) [Kim 2017]

References:
[Hietala 1990] Hietala, O.A.; Yum, K.Y.; Pilon, J.; O'Donnell, K.; Holroyde, C.P.; Kline, I.; Reichard, G.A.; Litwin, S.; Gilmour, S.K.; O'Brien, T.G. Properties of ornithine decarboxylase in human colorectal adenocarcinomas (1990), Cancer Res., 50, 2088-2094.
[Steven 1989] Steven, F.S.; Williams, L.A.; Warne, P.; Tucker, D.F. Fluorescent location of ornithine decarboxylase employing derivatives of the specific inhibitor alpha-difluoromethyl ornithine (1989), J. Enzyme Inhib., 3, 133-143.
[Halmekyto 1991] Halmekyto, M.; Alhonen, L.; Wahlfors, J.; Sinervirta, R.; Eloranta, T.; Janne, J. Characterization of a transgenic mouse line over-expressing the human ornithine decarboxylase gene (1991), Biochem. J., 15, 895-898.
[Qu 2003] Qu, N.; Ignatenko, N.A.; Yamauchi, P.; Stringer, D.E.; Levenson, C.; Shannon, P.; Perrin, S.; Gerner, E.W. Inhibition of human ornithine decarboxylase activity by enantiomers of difluoromethylornithine (2003), Biochem. J., 375, 465-470.
[Almrud 2000] Almrud, J.J.; Oliveira, M.A.; Kern, A.D.; Grishin, N.V.; Phillips, M.A.; Hackert, M.L. Crystal structure of human ornithine decarboxylase at 2.1 A resolution: structural insights to antizyme binding (2000), J. Mol. Biol., 295, 7-16.
[Wallstrom 1999] Wallstrom, E.L.; Persson, L. No role of the 5' untranslated region of ornithine decarboxylase mRNA in the feedback control of the enzyme (1999), Mol. Cell. Biochem., 197, 71-78.
[Chabanon 2005] Chabanon, H.; Aubel, C.; Larvaron, P.; Villard, C.; Carraro, V.; Brachet, P. Ornithine decarboxylase activity is inhibited by the polyamine precursor amino acids at the protein stability level in Caco-2 cells (2005), Biochim. Biophys. Acta, 1723, 74-81.
[Stabellini 2004] Stabellini, G.; Brugnoli, F.; Calastrini, C.; Vizzotto, L.; Vertemati, M.; Baroni, T.; Caramelli, E.; Marinucci, L.; Pellati, A.; Bertagnolo, V. Ornithine decarboxylase, polyamines and CD11b expression in HL-60 cells during differentiation induced by retinoic acid (2004), Biomed. Pharmacother., 58, 401-406.
[Linsalata 2004] Linsalata, M.; Russo, F.; Berloco, P.; Caruso, M.L.; Matteo, G.D.; Cifone, M.G.; Simone, C.D.; Ierardi, E.; Di Leo, A. The influence of Lactobacillus brevis on ornithine decarboxylase activity and polyamine profiles in Helicobacter pylori-infected gastric mucosa (2004), Helicobacter, 9, 165-172.
[Schipper 2004] Schipper, R.G.; Cuijpers, V.M.; De Groot, L.H.; Thio, M.; Verhofstad, A.A. Intracellular localization of ornithine decarboxylase and its regulatory protein, antizyme-1 (2004), J. Histochem. Cytochem., 52, 1259-1266.
[Levin 2004] Levin, V.A.; Jochec, J.L.; Shantz, L.M.; Koch, P.E.; Pegg, A.E. Tissue-based assay for ornithine decarboxylase to identify patients likely to respond to difluoromethylornithine (2004), J. Histochem. Cytochem., 52, 1467-1474.
[Young 2006] Young, L.; Salomon, R.; Au, W.; Allan, C.; Russell, P.; Dong, Q. Ornithine decarboxylase (ODC) expression pattern in human prostate tissues and ODC transgenic mice (2006), J. Histochem. Cytochem., 54, 223-229.
[Tian 2007] Tian, H.; Liu, X.; Zhang, B.; Sun, Q.; Sun, D. Adenovirus-mediated expression of both antisense ornithine decarboxylase and S-adenosylmethionine decarboxylase inhibits lung cancer cell growth (2007), Acta Biochim. Biophys. Sin., 39, 423-430.
[Shantz 2007] Shantz, L.M.; Levin, V.A. Regulation of ornithine decarboxylase during oncogenic transformation: mechanisms and therapeutic potential (2007), Amino Acids, 33, 213-223.
[Hsu 2006] Hsu, P.C.; Hour, T.C.; Liao, Y.F.; Hung, Y.C.; Liu, C.C.; Chang, W.H.; Kao, M.C.; Tsay, G.J.; Hung, H.C.; Liu, G.Y. Increasing ornithine decarboxylase activity is another way of prolactin preventing methotrexate-induced apoptosis: crosstalk between ODC and BCL-2 (2006), Apoptosis, 11, 389-399.
[Nilsson 2006] Nilsson, T.; Bogdanovic, N.; Volkman, I.; Winblad, B.; Folkesson, R.; Benedikz, E. Altered subcellular localization of ornithine decarboxylase in Alzheimers disease brain (2006), Biochem. Biophys. Res. Commun., 344, 640-646.
[Dufe 2007] Dufe, V.T.; Ingner, D.; Heby, O.; Khomutov, A.R.; Persson, L.; Al-Karadaghi, S. A structural insight into the inhibition of human and Leishmania donovani ornithine decarboxylases by 1-amino-oxy-3-aminopropane (2007), Biochem. J., 405, 261-268.
[Ma 2007] Ma, Q.; Wang, Y.; Gao, X.; Ma, Z.; Song, Z. L-arginine reduces cell proliferation and ornithine decarboxylase activity in patients with colorectal adenoma and adenocarcinoma (2007), Clin. Cancer Res., 13, 7407-7412.
[Levin 2007] Levin, V.A.; Jochec, J.L.; Shantz, L.M.; Aldape, K.D. Relationship between ornithine decarboxylase levels in anaplastic gliomas and progression-free survival in patients treated with DFMO-PCV chemotherapy (2007), Int. J. Cancer, 121, 2279-2283.
[Hoeytoe 2007] Hoeytoe, A.; Juutilainen, J.; Naarala, J. Ornithine decarboxylase activity is affected in primary astrocytes but not in secondary cell lines exposed to 872 MHz RF radiation (2007), Int. J. Radiat. Biol., 83, 367-374.
[Vanisree 2006] Vanisree, A.J.; Shyamaladevi, C.S. The effect of N-acetylcysteine in combination with vitamin C on the activity of ornithine decarboxylase of lung carcinoma cells - in vitro (2006), Life Sci., 79, 654-659.
[Saunders 2006] Saunders, L.R.; Verdin, E. Ornithine decarboxylase activity in tumor cell lines correlates with sensitivity to cell death induced by histone deacetylase inhibitors (2006), Mol. Cancer Ther., 5, 2777-2785.
[Miao 2007] Miao, X.P.; Li, J.S.; Li, H.Y.; Zeng, S.P.; Zhao, Y.; Zeng, J.Z. Expression of ornithine decarboxylase in precancerous and cancerous gastric lesions (2007), World J. Gastroenterol., 13, 2867-2871.
[Kanerva 2008a] Kanerva, K.; Makitie, L.T.; Pelander, A.; Heiskala, M.; Andersson, L.C. Human ornithine decarboxylase paralogue (ODCp) is an antizyme inhibitor but not an arginine decarboxylase (2008), Biochem. J., 409, 187-192.
[Deng 2008] Deng, W.; Jiang, X.; Mei, Y.; Sun, J.; Ma, R.; Liu, X.; Sun, H.; Tian, H.; Sun, X. Role of ornithine decarboxylase in breast cancer (2008), Acta Biochim. Biophys. Sin., 40, 235-243.
[Snapir 2008a] Snapir, Z.; Keren-Paz, A.; Bercovich, Z.; Kahana, C. ODCp, a brain- and testis-specific ornithine decarboxylase paralogue, functions as an antizyme inhibitor, although less efficiently than AzI1 (2008), Biochem. J., 410, 613-619.
[Snapir 2008b] Snapir, Z.; Keren-Paz, A.; Bercovich, Z.; Kahana, C. Antizyme-3 inhibits polyamine uptake and ornithine decarboxylase (ODC) activity, but does not stimulate ODC degradation (2008), Biochem. J., 419, 99-103.
[Svensson 2008] Svensson, K.J.; Welch, J.E.; Kucharzewska, P.; Bengtson, P.; Bjurberg, M.; Pahlman, S.; Ten Dam, G.B.; Persson, L.; Belting, M. Hypoxia-mediated induction of the polyamine system provides opportunities for tumor growth inhibition by combined targeting of vascular endothelial growth factor and ornithine decarboxylase (2008), Cancer Res., 68, 9291-9301.
[Koomoa 2008] Koomoa, D.L.; Yco, L.P.; Borsics, T.; Wallick, C.J.; Bachmann, A.S. Ornithine decarboxylase inhibition by alpha-difluoromethylornithine activates opposing signaling pathways via phosphorylation of both Akt/protein kinase B and p27Kip1 in neuroblastoma (2008), Cancer Res., 68, 9825-9831.
[Rounbehler 2009] Rounbehler, R.J.; Li, W.; Hall, M.A.; Yang, C.; Fallahi, M.; Cleveland, J.L. Targeting ornithine decarboxylase impairs development of MYCN-amplified neuroblastoma (2009), Cancer Res., 69, 547-553.
[Hubner 2008] Hubner, R.A.; Muir, K.R.; Liu, J.F.; Logan, R.F.; Grainge, M.J.; Houlston, R.S.; Houlston, R.S. Ornithine decarboxylase G316A genotype is prognostic for colorectal adenoma recurrence and predicts efficacy of aspirin chemoprevention (2008), Clin. Cancer Res., 14, 2303-2309.
[Wu 2008] Wu, F.; Gehring, H. Structural requirements for novel coenzyme-substrate derivatives to inhibit intracellular ornithine decarboxylase and cell proliferation (2008), FASEB J., 23, 565-574.
[Liao 2008a] Liao, Y.F.; Hung, H.C.; Hsu, P.C.; Kao, M.C.; Hour, T.C.; Tsay, G.J.; Liu, G.Y. Ornithine decarboxylase interferes with macrophage-like differentiation and matrix metalloproteinase-9 expression by tumor necrosis factor alpha via NF-kappaB (2008), Leuk. Res., 32, 1124-1140.
[Hsu 2008] Hsu, P.C.; Hung, H.C.; Liao, Y.F.; Liu, C.C.; Tsay, G.J.; Liu, G.Y. Ornithine decarboxylase attenuates leukemic chemotherapy drugs-induced cell apoptosis and arrest in human promyelocytic HL-60 cells (2008), Leuk. Res., 32, 1530-1540.
[Liao 2008b] Liao, Y.F.; Hung, H.C.; Hour, T.C.; Hsu, P.C.; Kao, M.C.; Tsay, G.J.; Liu, G.Y. Curcumin induces apoptosis through an ornithine decarboxylase-dependent pathway in human promyelocytic leukemia HL-60 cells (2008), Life Sci., 82, 367-375.
[Maekitie 2010] Maekitie, L.T.; Kanerva, K.; Polvikoski, T.; Paetau, A.; Andersson, L.C. brain neurons express ornithine decarboxylase-activating antizyme inhibitor 2 with accumulation in Alzheimers disease (2010), Brain Pathol., 20, 571-580.
[Zell 2009] Zell, J.A.; Ziogas, A.; Ignatenko, N.; Honda, J.; Qu, N.; Bobbs, A.S.; Neuhausen, S.L.; Gerner, E.W.; Anton-Culver, H. Associations of a polymorphism in the ornithine decarboxylase gene with colorectal cancer survival (2009), Clin. Cancer Res., 15, 6208-6216.
[Grimminger 2010] Grimminger, P.P.; Schneider, P.M.; Metzger, R.; Vallboehmer, D.; Danenberg, K.D.; Danenberg, P.V.; Hoelscher, A.H.; Brabender, J. Ornithine decarboxylase mRNA expression in curatively resected non-small-cell lung cancer (2010), Clin. Lung Cancer, 11, 114-119.
[Brown 2009] Brown, I.; Halliday, S.; Greig, H.; Heys, S.D.; Wallace, H.M.; Schofield, A.C. Genetic polymorphism in ornithine decarboxylase and risk of breast cancer (2009), Fam. Cancer, 8, 307-311.
[Geerts 2010] Geerts, D.; Koster, J.; Albert, D.; Koomoa, D.L.; Feith, D.J.; Pegg, A.E.; Volckmann, R.; Caron, H.; Versteeg, R.; Bachmann, A.S. The polyamine metabolism genes ornithine decarboxylase and antizyme 2 predict aggressive behavior in neuroblastomas with and without MYCN amplification (2010), Int. J. Cancer, 126, 2012-2024.
[Billaudel 2009b] Billaudel, B.; Taxile, M.; Poulletier de Gannes, F.; Ruffie, G.; Lagroye, I.; Veyret, B. Effects of exposure to DAMPS and GSM signals on ornithine decarboxylase (ODC) activity: II. SH-SY5Y human neuroblastoma cells (2009), Int. J. Radiat. Biol., 85, 519-522.
[Kucharzewska 2010] Kucharzewska, P.; Welch, J.E.; Svensson, K.J.; Belting, M. Ornithine decarboxylase and extracellular polyamines regulate microvascular sprouting and actin cytoskeleton dynamics in endothelial cells (2010), Exp. Cell Res., 316, 2683-2691.
[Lange 2014] Lange, I.; Geerts, D.; Feith, D.J.; Mocz, G.; Koster, J.; Bachmann, A.S. Novel interaction of ornithine decarboxylase with sepiapterin reductase regulates neuroblastoma cell proliferation (2014), J. Mol. Biol., 426, 332-346.
[Liu 2011] Liu, Y.C.; Hsu, D.H.; Huang, C.L.; Liu, Y.L.; Liu, G.Y.; Hung, H.C. Determinants of the differential antizyme-binding affinity of ornithine decarboxylase (2011), PLoS ONE, 6, e26835.
[Kanerva 2008b] Kanerva, K.; Maekitie, L.T.; Pelander, A.; Heiskala, M.; Andersson, L.C. Human ornithine decarboxylase paralogue (ODCp) is an antizyme inhibitor but not an arginine decarboxylase (2008), Biochem. J., 409, 187-192 .
[Snapir 2008c] Snapir, Z.; Keren-Paz, A.; Bercovich, Z.; Kahana, C. ODCp, a brain- and testis-specific ornithine decarboxylase paralogue, functions as an antizyme inhibitor, although less efficiently than AzI1 (2008), Biochem. J., 410, 613-619 .
[Singh 2018] Singh, K.; Coburn, L.A.; Asim, M.; Barry, D.P.; Allaman, M.M.; Shi, C.; Washington, M.K.; Luis, P.B.; Schneider, C.; Delgado, A.G.; Piazuelo, M.B.; Cleveland, J.L.; Gobert, A.P.; Wilson, K.T. Ornithine decarboxylase in macrophages exacerbates colitis and promotes colitis-associated colon carcinogenesis by impairing M1 immune responses (2018), Cancer Res., 78, 4303-4315 .
[Kim 2017] Kim, H.I.; Schultz, C.R.; Buras, A.L.; Friedman, E.; Fedorko, A.; Seamon, L.; Chandramouli, G.V.R.; Maxwell, G.L.; Bachmann, A.S.; Risinger, J.I. Ornithine decarboxylase as a therapeutic target for endometrial cancer (2017), PLoS ONE, 12, e0189044 .
[Wu 2015] Wu, D.; Kaan, H.Y.; Zheng, X.; Tang, X.; He, Y.; Vanessa Tan, Q.; Zhang, N.; Song, H. Structural basis of ornithine decarboxylase inactivation and accelerated degradation by polyamine sensor Antizyme1 (2015), Sci. Rep., 5, 14738 .